A KEGG ortholog group

Functional classification:
KEGG Orthology (KO) > Brite Hierarchies > Protein families: genetic information processing > DNA repair and recombination proteins
Enzymes > 1. Oxidoreductases > 1.14  Acting on paired donors, with incorporation or reduction of molecular oxygen > 1.14.11  With 2-oxoglutarate as one donor, and incorporation of one atom of oxygen into each donor > 1.14.11.33  this ortholog
DNA repair and recombination proteins > Eukaryotic type > SSBR (single strand breaks repair) > Direct repair

Name of this ortholog: DNA oxidative demethylase
KEGG ortholog K10859
Symbol: ALKBH2
EC: 1.14.11.33

Genes in model organisms:
Homo sapiens (human): ALKBH2
Mus musculus (house mouse): Alkbh2
Arabidopsis thaliana (thale cress): ALKBH2
Rattus norvegicus (rat): Alkbh2
Danio rerio (zebrafish): alkbh2
Oryza sativa japonica (Japanese rice): 9272524

Cross-references:
GO: 0043734 0051747 0103053

References:
Ringvoll J et al. AlkB homologue 2-mediated repair of ethenoadenine lesions in mammalian DNA. Cancer Res 68:4142-9 (2008) doi:10.1158/0008-5472.CAN-08-0796
Meza TJ et al. The DNA dioxygenase ALKBH2 protects Arabidopsis thaliana against methylation damage. Nucleic Acids Res 40:6620-31 (2012) doi:10.1093/nar/gks327
